sucrose biosynthesis III (MetaCyc pathway; reactions matched in BKMS-react)

- glucose-6-phosphate isomerase (EC 5.3.1.9) [Homo sapiens GPI; Mus musculus Gpi; Saccharomyces cerevisiae S288C PGI1; Escherichia coli K-12 pgi; Arabidopsis thaliana PGI1, PGIC; Bacillus subtilis subsp. subtilis str. 168 pgi]: alpha-D-glucose 6-phosphate = beta-D-fructofuranose 6-phosphate
   note: reversible; natural substrates
   ids: KEGG R02740; MetaCyc PGLUCISOM-RXN; BRENDA BR240
- sucrose synthase (EC 2.4.1.13) [Arabidopsis thaliana SUS1, SUS2, SUS3, SUS4, SUS5, SUS6]; sucrose-phosphate synthase (EC 2.4.1.14) [Arabidopsis thaliana SPS1, SPS2, SPS3, SPS4]: UDP-alpha-D-glucose + D-fructose 6-phosphate = UDP + sucrose 6F-phosphate
   note: natural substrates
   ids: KEGG R00766,R06073; MetaCyc SUCROSE-PHOSPHATE-SYNTHASE-RXN; SABIO-RK 8678; BRENDA BR47559,BS355460
- sucrose-phosphate phosphatase (EC 3.1.3.24) [Arabidopsis thaliana SPP1, SPP2, SPP3A, SPP3B]: sucrose 6F-phosphate + H2O = sucrose + phosphate
   note: natural substrates
   ids: KEGG R00805,R06211; MetaCyc SUCROSE-PHOSPHATASE-RXN; SABIO-RK 1150; BRENDA BR12744
Gene names in square brackets are Swiss-Prot proteins with that EC number.